irilone
Homo sapiens, Comparative Toxicogenomics Database, MeSH C530234

Irilone results in increased expression of mRNA:
- AR, ESR2, PGR (PMID 23982890)

Irilone results in decreased activity of protein:
- CYP1A2, CYP3A4 (PMID 29753067)

Effects on cell and tissue processes:
- irilone affects cell death, in MCF-7 Cells (PMID 23982890)
- [irilone co-treated with Estradiol] affects cell death, in MCF-7 Cells (PMID 23982890)
- Fulvestrant inhibits the reaction [irilone results in increased cell population proliferation], in MCF-7 Cells (PMID 23982890)
- irilone inhibits the reaction [Estradiol results in increased cell population proliferation], in MCF-7 Cells (PMID 23982890)
- irilone results in increased cell population proliferation, in MCF-7 Cells (PMID 23982890)
